Caption: Ischemic injury involves five main cell death pathways. (A) Apoptosis through both intrinsic (mitochondrial/ROS/P53) and extrinsic (death receptor-mediated) pathways; (B) Necroptosis via regulated necrosis and membrane rupture; (C) Autophagy with dual roles, controlled by mTOR/HIF1A/ER stress; (D) Ferroptosis triggered by GPX4 inhibition and phospholipid peroxidation; (E) Phagoptosis characterized by phosphatidylserine exposure and microglial engulfment. © By Biorender
Paper: Extracellular vesicles: Revolutionizing targeted therapy for ischemic stroke. Ju Bai, et al. Acta Pharm Sin B. 2026 May;16(5). PMC13198279, F12
Pathway figure: Ischemic injury involves five main cell death pathways
